911-complex (911)
Signalling relations curated in SPIKE. Organism: Homo sapiens.
Rad1, Rad9, Hus1 - Sliding clamp checkpoint

Complex with members: RAD1, RAD9A, HUS1
Upstream: RAD17-RFC activates (+) 911-complex by physical interaction, acting on RAD9A [Bermudez 2003, PMID 12578958]
Upstream: RAD17 activates (+) 911-complex by physical interaction, acting on RAD9A [Harper 2007, PMID 18082599]
Upstream: TOPBP1 activates (+) 911-complex by physical interaction, acting on RAD9A [Yan 2009, PMID 19652550]
Upstream: ATR activates (+) 911-complex by phosphorylation, acting on RAD1. In xenofus [Lupardus 2006, PMID 16436514]
Downstream: 911-complex activates (+) APEX1 by physical interaction [Gembka 2007, PMID 17426133]
Downstream: 911-complex activates (+) the regulation of End of the repair process by SSB by physical interaction, acting on SSB [Zharkov 2008, PMID 18259689]
Downstream: 911-complex activates (+) MUTYH by physical interaction [Zharkov 2008, PMID 18259689]
Downstream: 911-complex activates (+) TOPBP1 by physical interaction. Xenopus egg extracts. [Lee 2007, PMID 17636252]
Downstream: 911-complex activates (+) POLB by physical interaction [Toueille 2004, PMID 15314187]